Model of the possible subcellular metabolic flow of the DCA pathway
An Aromatic Farnesyltransferase Functions in Biosynthesis of the Anti-HIV Meroterpenoid Daurichromenic Acid. Haruna Saeki, et al. Plant Physiol. 2018 Oct;178(2):535-551. PMC6181053, F10

Model of the possible subcellular metabolic flow of the DCA pathway. GFA is produced by RdPT1 in the plastid of glandular scale cells and then transported to the apoplast for the subsequent DCA synthase reaction. The isoprenoid moiety of GFA originates from the MEP pathway, although the detailed mechanism of FPP biosynthesis in this pathway has yet to be clarified.

Possible Homo sapiens genes, matched automatically to the figure's text: CTSL, NLN, MSX2, GFPT1, HLA-DQA2
